Pxn: innate immunity interactions
Curated in InnateDB. Organism: Mus musculus.

- MAPK1 physically interacts with Pxn (physical interaction). anti tag coimmunoprecipitation, duct epithelial cell, PMID 15494312
- Phosphorylation of Pxn by Mapk1 (phosphorylation reaction; Mapk1 as enzyme, Pxn as enzyme target). protein kinase assay, PMID 15494312
- Phosphorylation of Pxn by Mapk1 (phosphorylation; Mapk1 as enzyme, Pxn as enzyme target). protein kinase assay, PMID 15494312; protein kinase assay, duct epithelial cell, PMID 11784715
- Ptk2 interacts with Pxn (physical association). anti bait coimmunoprecipitation, epithelial cell, collecting duct, PMID 15494312; anti bait coimmunoprecipitation, brain hippocampus, PMID 16298995; coimmunoprecipitation, PMID 10931187
- Pxn interacts with Mapk1 (physical association). pull down, duct epithelial cell, PMID 11784715; coimmunoprecipitation, duct epithelial cell, PMID 11784715; unspecified method, PMID 11784715; unspecified method, PMID 14636584; enzymatic study, PMID 14636584
- Pxn interacts with Mapk1 (physical association; Mapk1 as enzyme, Pxn as enzyme target). protein kinase assay, embryonic fibroblast cell line, PMID 10753946; affinity chromatography technology, PMID 14636584